Thermodynamics of the reactions of xanthine oxidase (EC 1.1.3.22), NIST TECRDB

xanthine(aq) + H2O(l) + O2(aq) = urate(aq) + H2O2(aq)
  98LIA/WAN Method: calorimetry.
  - T 298.15 K, pH 7.5, rating A